MNXR136018: fatty-acyl-ACP synthase (n-C18:1ACP), mitochondrial

Reaction: CO2 + 3 NADP(+) + Oleoyl-[acyl-carrier protein] + ACP + 3 H2O = O-(S-hexadecanoylpantetheine-4'-phosphoryl)-L-serine residue + Malonyl-acyl-carrierprotein- + O2 + 3 NADPH
Not balanced or not checked.

The same reaction in each source database:
- ModelSEED rxn09426 (fatty-acyl-ACP synthase (n-C18:1ACP), mitochondrial; FAS181ACPm; fatty-acyl-ACP synthase (n-C18:1ACP)): 3 NADPH + O2 + 3 H+ + Malonyl-acyl-carrierprotein- + Palmitoyl-ACP = 3 H2O + 3 NADP + CO2 + ACP + Octadecenoyl-ACP
